ASB11: pathway-derived functional interactions
Reactome functional interaction network. Organism: Homo sapiens.

- ASB11 is acted on by [catalysis] COPS2, COPS3, COPS4, COPS5, COPS6, COPS7A, COPS7B, COPS8, GPS1.
- ASB11 is functionally linked, without direction, to [same complex, shared input] CAND1, CCDC22, COMMD1, DCUN1D1, NEDD8, UBE2F.
- ASB11 is functionally linked, without direction, to [same complex] CUL5, ELOB, ELOC, RNF7.